Ortholog: high affinity Mn2+ porin
KEGG ortholog K16080
Symbol: mnoP

Functional classification
* KEGG Orthology (KO) > Brite Hierarchies > Protein families: signaling and cellular processes > Transporters
* Transporters > Other transporters > Pores ion channels

Cross-references
* TC: 1.B.4.2.2

References
* Hohle TH et al. Bacterial outer membrane channel for divalent metal ion acquisition. Proc Natl Acad Sci U S A 108:15390-5 (2011) doi:10.1073/pnas.1110137108
